Reaction: 8 malonyl-CoA (MNXM1106093) + malonamoyl-CoA (MNXM6324) = 8 CO2 (MNXM13) + 8 CoA (MNXM727276) + 18-Carbamoyl-3,5,7,9,11,13,15,17-octaoxo-octadecanoyl-[acp] (MNXM7594)
Not balanced or not checked.

The same reaction in each source database:
- ModelSEED: 8 Malonyl-CoA + Malonamoyl-CoA = 8 CoA + 8 CO2 + 18-Carbamoyl-3,5,7,9,11,13,15,17-octaoxo-octadecanoyl-[acp]

Names: R06641
EC numbers: 2.3.1.-
Source identifiers: ModelSEED rxn07131
MetaNetX MNXR135511
